Participants:
- (3S)-3-hydroxydodecanoyl-CoA [(S)-3-hydroxylauroyl-CoA(4−)]: CHEBI:62558; formula C33H54N7O18P3S, charge -4; SMILES CCCCCCCCC[C@H](O)CC(=O)SCCNC(=O)CCNC(=O)[C@H](O)C(C)(C)COP(=O)([O-])OP(=O)([O-])OC[C@H]1O[C@@H](n2cnc3c(N)ncnc32)[C@H](O)[C@@H]1OP(=O)([O-])[O-]
- (2E)-dodecenoyl-CoA [trans-dodec-2-enoyl-CoA(4−)]: CHEBI:57330; formula C33H52N7O17P3S, charge -4; SMILES CCCCCCCCC/C=C/C(=O)SCCNC(=O)CCNC(=O)[C@H](O)C(C)(C)COP(=O)([O-])OP(=O)([O-])OC[C@H]1O[C@@H](n2cnc3c(N)ncnc32)[C@H](O)[C@@H]1OP(=O)([O-])[O-]
- H2O [water]: CHEBI:15377; formula H2O, charge 0; SMILES O
Reaction SMILES (left to right): CCCCCCCCC[C@H](O)CC(=O)SCCNC(=O)CCNC(=O)[C@H](O)C(C)(C)COP(=O)([O-])OP(=O)([O-])OC[C@H]1O[C@@H](N2C=NC3=C2N=CN=C3N)[C@H](O)[C@@H]1OP(=O)([O-])[O-]>>CCCCCCCCC/C=C/C(=O)SCCNC(=O)CCNC(=O)[C@H](O)C(C)(C)COP(=O)([O-])OP(=O)([O-])OC[C@H]1O[C@@H](N2C=NC3=C2N=CN=C3N)[C@H](O)[C@@H]1OP(=O)([O-])[O-].[H]O[H]
Status: approved, chemically balanced.

Enzymes curated in Swiss-Prot (6 proteins, 5 organisms):
- Arabidopsis thaliana (Mouse-ear cress): MFP2, Peroxisomal fatty acid beta-oxidation multifunctional protein MFP2 (Q9ZPI5; physiological direction right-to-left; experimental; PMID:20463021); AIM1, Peroxisomal fatty acid beta-oxidation multifunctional protein AIM1 (Q9ZPI6; physiological direction right-to-left; experimental; PMID:20463021)
- Homo sapiens (Human): HADHA, Trifunctional enzyme subunit alpha, mitochondrial (P40939; physiological direction right-to-left; experimental; PMID:8163672, PMID:1550553, PMID:8135828)
- Mus musculus (Mouse): Hadha, Trifunctional enzyme subunit alpha, mitochondrial (Q8BMS1; physiological direction right-to-left; by similarity)
- Rattus norvegicus (Rat): Hadha, Trifunctional enzyme subunit alpha, mitochondrial (Q64428; physiological direction right-to-left; by similarity)
- Sus scrofa (Pig): HADHA, Trifunctional enzyme subunit alpha, mitochondrial (Q29554; physiological direction right-to-left; by similarity)

Literature: PMID:8163672, PMID:7958339, PMID:20463021

These participants make up RHEA:31075: (3S)-3-hydroxydodecanoyl-CoA = (2E)-dodecenoyl-CoA + H2O
Gene Ontology function: GO:0018812 3-hydroxyacyl-CoA dehydratase activity
Cross-references: Reactome R-HSA-77256.4; KEGG R04170; EcoCyc RXN-20675; MetaCyc RXN-20675
Specific form of: a medium-chain (3S)-3-hydroxyacyl-CoA = a medium-chain (2E)-enoyl-CoA + H2O (RHEA:71647)
